Pathway: chitin degradation
Organism: Klebsiella variicola (strain 342) (Klebsiella pneumoniae)

Class: Glycan degradation

Member: Chitooligosaccharide deacetylase, gene chbG (KPK_3206), UniProt B5XT26, EC 3.5.1.105
  N,N'-diacetylchitobiose + H2O = N-acetyl-beta-D-glucosaminyl-(1->4)-D-glucosamine + acetate [RHEA:27469]
  diacetylchitobiose-6'-phosphate + H2O = N'-monoacetylchitobiose-6'-phosphate + acetate [RHEA:35083]
  Cofactors: Mg(2+)
  Location: Cytoplasm
  Evidence for the pathway: by sequence model
